Accessory pathway location
Myocardial work efficiency in children with Wolff-Parkinson-White preexcitation before and after accessory pathway ablation. Tereza Hadžić, et al. Front Cardiovasc Med. 2026 May 29;13(NA). PMC13260303, F3

Accessory pathway location. The numbers in parentheses indicate the count of accessory pathways in each location as they occurred in the study population. ANT, anterior; ANT-LAT, anterolateral; ANT-SEPT, anteroseptal; INF, inferior; INF-LAT, inferolateral; INF-SEPT, inferoseptal; LAT, lateral. Figure 3 was created by the first author
